Fatty acid biosynthesis in Escherichia coli O6:H1 (strain CFT073 / ATCC 700928 / UPEC)

Class: Lipid metabolism

Member: Biotin carboxyl carrier protein of acetyl-CoA carboxylase, gene accB (c4011), UniProt P0ABD9
  Function: This protein is a component of the acetyl coenzyme A carboxylase complex; first, biotin carboxylase catalyzes the carboxylation of the carrier protein and then the transcarboxylase transfers the carboxyl group to form malonyl-CoA.
Member: Acyl carrier protein, gene acpP (c1364), UniProt P0A6A9
  Location: Cytoplasm
  Function: Carrier of the growing fatty acid chain in fatty acid biosynthesis.
  Evidence for the pathway: by sequence model
Member: Cyclopropane-fatty-acyl-phospholipid synthase, gene cfa (c2055), UniProt P0A9H8, EC 2.1.1.79
  a 1-acyl-2-(9Z)-enoyl-sn-glycero-3-phospholipid + S-adenosyl-L-methionine = a 1-acyl-2-(9-cyclopronane)-acyl-sn-glycero-3-phospholipid + S-adenosyl-L-homocysteine + H(+) [RHEA:11988]
  Location: Cytoplasm
  Function: Transfers a methylene group from S-adenosyl-L-methionine to the cis double bond of an unsaturated fatty acid chain resulting in the replacement of the double bond with a methylene bridge.
Member: 3-hydroxydecanoyl-[acyl-carrier-protein] dehydratase, gene fabA (c1090), UniProt Q8FJ83, EC 4.2.1.59, 5.3.3.14
  a (3R)-hydroxyacyl-[ACP] = a (2E)-enoyl-[ACP] + H2O [RHEA:13097]
  (3R)-hydroxydecanoyl-[ACP] = (2E)-decenoyl-[ACP] + H2O [RHEA:41860]
  (2E)-decenoyl-[ACP] = (3Z)-decenoyl-[ACP] [RHEA:23568]
  Location: Cytoplasm
Member: 3-oxoacyl-[acyl-carrier-protein] synthase 1, gene fabB (c2869), UniProt P0A954, EC 2.3.1.41
  a fatty acyl-[ACP] + malonyl-[ACP] + H(+) => a 3-oxoacyl-[ACP] + holo-[ACP] + CO2 [RHEA:22836]
  (3Z)-decenoyl-[ACP] + malonyl-[ACP] + H(+) => 3-oxo-(5Z)-dodecenoyl-[ACP] + holo-[ACP] + CO2 [RHEA:54940]
  Location: Cytoplasm
  Function: Involved in the type II fatty acid elongation cycle. Catalyzes the elongation of a wide range of acyl-ACP by the addition of two carbons from malonyl-ACP to an acyl acceptor. Can also use unsaturated fatty acids. Catalyzes a key reaction in unsaturated fatty acid (UFA) synthesis, the elongation of the cis-3-decenoyl-ACP produced by FabA.
  Evidence for the pathway: by similarity
Member: Malonyl CoA-acyl carrier protein transacylase, gene fabD (c1361), UniProt P0AAJ0, EC 2.3.1.39
  holo-[ACP] + malonyl-CoA = malonyl-[ACP] + CoA [RHEA:41792]
Member: 3-oxoacyl-[acyl-carrier-protein] synthase 2, gene fabF (c1365), UniProt P0AAI6, EC 2.3.1.179
  a fatty acyl-[ACP] + malonyl-[ACP] + H(+) = a 3-oxoacyl-[ACP] + holo-[ACP] + CO2 [RHEA:22836]
  (9Z)-hexadecenoyl-[ACP] + malonyl-[ACP] + H(+) = 3-oxo-(11Z)-octadecenoyl-[ACP] + holo-[ACP] + CO2 [RHEA:55040]
  Evidence for the pathway: by similarity
Member: Beta-ketoacyl-[acyl-carrier-protein] synthase III, gene fabH (c1360), UniProt P0A6R1, EC 2.3.1.180
  malonyl-[ACP] + acetyl-CoA + H(+) = 3-oxobutanoyl-[ACP] + CO2 + CoA [RHEA:12080]
  Location: Cytoplasm
  Function: Catalyzes the condensation reaction of fatty acid synthesis by the addition to an acyl acceptor of two carbons from malonyl-ACP. Catalyzes the first condensation reaction which initiates fatty acid synthesis and may therefore play a role in governing the total rate of fatty acid production. Possesses both acetoacetyl-ACP synthase and acetyl transacylase activities. Its substrate specificity determines the biosynthesis of branched-chain and/or straight-chain of fatty acids.
  Evidence for the pathway: by sequence model
Member: Probable acyltransferase FabY, gene fabY (c4835), UniProt P0ADQ3, EC 2.3.1.-
  Function: Supports initiation of fatty acid biosynthesis in the absence of FabH.
  Evidence for the pathway: by similarity
